Target: RPL22
Organism: Homo sapiens
Identifier: P35268
Protein name: Large ribosomal subunit protein eL22

Regulation collected from pathway and interaction resources:
1. MAP3K14 (Mitogen-activated protein kinase kinase kinase 14) acts on RPL22 [PhosphoPoint, SPIKE; PMID 14743216, 17145710]
2. Signalling regulators without a cited paper, each activates RPL22: EIF5B, EIF6 [Wang]
3. MYC (Myc proto-oncogene protein) induces transcription of RPL22 [DoRothEA-A, ENCODE-proximal, HTRI, HTRIdb, JASPAR, RegNetwork, TFactS, TRED, DoRothEA confidence A; PMID 11085504, 12695333]
4. SMARCA4 (SWI/SNF-related matrix-associated actin-dependent regulator of chromatin subfamily A member 4) regulates transcription of RPL22 [PAZAR; PMID 19505939]
5. Binding partners, no direction known: AP2M1 [HuRI, SPIKE; PMID 16713569]; CDC42 [SPIKE; PMID 20936779]; CSE1L [HPRD, SPIKE; PMID 16169070]; GABARAPL2 [HINT, SPIKE; PMID 17353931, 20562859, 17145710]; NSFL1C [HPRD, SPIKE; PMID 16169070]; RPL19 [HINT, Wang; PMID 23636399, 35271311]; SDCBP [HuRI, IntAct; PMID 27107012, 32296183]; SDCBP2 [HuRI, IntAct; PMID 27107012, 32296183]

Intercellular roles and location: ecm, intracellular